PLN (Homo sapiens): relations recorded in Comparative Toxicogenomics Database
This database curates links between chemicals and genes. Its gene-to-gene pairs are inferred by rule, often only because both genes are linked to the same chemical, so the cited papers may not show a direct effect.

PLN has its expression controlled by BMP4 [PMID 34480604]; EGF [PMID 34480604]; FGF1 [PMID 34480604]; FGF2 [PMID 34480604]; FGF9 [PMID 34480604]; HGF [PMID 34480604]; INHBA [PMID 34480604]; WNT3A [PMID 34480604].
PLN is affected by 2,3,7,8-tetrachlorodibenzodioxine [PMID 11007951]; CHIR 99021 [PMID 34480604]; Dasatinib [PMID 20579391]; L-ascorbic acid [PMID 34480604]; L-ascorbic acid 2-phosphate [PMID 34480604]; Manganese [PMID 17175027]; XAV939 [PMID 34480604]; aflatoxin B1 [PMID 27153756]; all-trans-retinoic acid [PMID 21934132]; arotinoid acid [PMID 34480604]; bis(2-ethylhexyl) phthalate [PMID 20920545, 31163220]; cadmium atom [PMID 21694771]; cortisol [PMID 34480604]; cycloheximide [PMID 11007951]; doxorubicin [PMID 16243910, 29385562, 29803840]; manganese(II) chloride [PMID 17175027]; nickel atom [PMID 24768652, 25583101]; trichloroethene [PMID 25847060, 33387578]; triclosan [PMID 30510588]; valproic acid [PMID 17292431, 25979313].